Candidate Homo sapiens genes, from OCR of the figure and alias matching: SOAT1, STAT1, STAT2, STAT3, STAT4, STAT6, STAT5A, STAT5B, AKT1, AKT2, AKT3, JAK1, JAK2, JAK3, TYK2, GABPA, NFE2L2, IRF1, CHUK, IKBKB, IKBKG, IKBKE, TBK1, CD274, NFKB1

Caption: Mechanism of 15d-PGJ2-induced anti-inflammatory effect. A: 15d-PGJ2 inhibits the expression of B7-H1 through the JAK/STAT/IRF-1 pathway; B-D: 15d-PGJ2 inhibits inflammatory response through Nrf2, AKT, and PPARγ; E and F: 15d-PGJ2 suppresses STAT3 by inhibiting JAK signal and suppresses NF-κB by enhancing IKK activity.
Paper: 15d-PGJ2 is a new hope for controlling tumor growth. Qingli Bie, et al. Am J Transl Res. 2018;10(3):648-658. PMC5883107, F3
Pathway figure: Mechanism of 15d-PGJ2-induced anti-inflammatory effect
